1,4-dichlorobenzene degradation

Organisms with evidence: Cupriavidus sp. PS12, Pseudomonas sp. P51, Sphingobium indicum, Sphingobium chlorophenolicum, Cupriavidus pinatubonensis JMP134, Pseudomonas knackmussii, Rhodococcus opacus, Paraburkholderia phenoliruptrix, Corynebacterium glutamicum ATCC 13032, Rhizobium sp. MTP-10005, Rhodococcus jostii RHA1, Hydrogenophaga intermedia
Source: MetaCyc
The source copy stores no step order; order and directions below are inferred from shared metabolites.

Identifier: 14DICHLORBENZDEG-PWY
Pathway class: Chlorobenzene Degradation
Expected taxonomic range: Pseudomonadota
Key reactions: 1,4-dichlorobenzene dioxygenase; 1,4-dichlorobenzene cis-dihydrodiol dehydrogenase

Reactions in order:
1. 1,4-dichlorobenzene + oxygen + NADH + H+ => (1R,2S)-3,6-dichlorocyclohexa-3,5-diene-1,2-diol + NAD+ (EC 1.14.12.26; DIOXYXANFL-RXN)
   enzyme: 1,4-dichlorobenzene dioxygenase, gene not recorded
   enzyme: 1,4-dichlorobenzene dioxygenase [Cupriavidus sp. PS12], encoded by tecA2 (O24677) + tecA1 (O24676) + tecA3 (O24678) + tecA4 (O24679)
2. (1R,2S)-3,6-dichlorocyclohexa-3,5-diene-1,2-diol + NAD+ => 3,6-dichlorocatechol + NADH + H+ (EC 1.3.1.119; CHLOROBENDDH-RXN)
   enzyme: 1,4-dichlorobenzene dihydrodiol dehydrogenase [Cupriavidus sp. PS12], encoded by tecB (O69264)
   enzyme: 1,4-dichlorobenzene cis-dihydrodiol dehydrogenase, gene not recorded (protein dichlorobenzene cis-dihydrodiol dehydrogenase subunit); inhibited by Hg2+, 8-hydroxyquinoline, potassium cyanide
3. 3,6-dichlorocatechol + oxygen => 2,5-dichloro-cis,cis-muconate + 2 H+ (EC 1.13.11.M6; CHLOROCATDIOXY-RXN)
   enzyme: 3,6-dichlorocatechol 1,2-dioxygenase [Pseudomonas sp. P51], encoded by tcbC (P27098)
   enzyme: 3,6-dichlorocatechol 1,2-dioxygenase, gene not recorded
4. 2,5-dichloro-cis,cis-muconate + H+ => 2-chloro-2-(4-chloro-5-oxo-2H-furan-2-yl)acetate (EC 5.5.1.11; RXN-18360)
   enzyme: 2,4-dichloro-cis,cis-muconate dehalogenase [Pseudomonas sp. P51], encoded by tcbD (P27099)
   enzyme: 2,5-dichloro-cis,cis-muconate cycloisomerase, gene not recorded (protein chloromuconate cycloisomerase subunit)
   enzyme: 2,4-dichloro-cis,cis-muconate dehalogenase, gene not recorded (protein chloromuconate cycloisomerase)
5. 2-chloro-2-(4-chloro-5-oxo-2H-furan-2-yl)acetate => 2-chloro-trans-dienelactone + chloride + H+ (RXN-18361; spontaneous)
6. 2-chloro-trans-dienelactone + H2O => 2-chloromaleylacetate + H+ (EC 3.1.1.45; DIENELACHYDRO-RXN)
   enzyme: 2-chloro-trans-dienelactone hydrolase, gene not recorded
   enzyme: 2-chloro-trans-dienelactone hydrolase [Pseudomonas sp. P51], encoded by tcbE (P27100)
7. 2-chloromaleylacetate + NAD(P)H + H+ => 5-chloro-3-oxoadipate + NAD(P)+ (EC 1.3.1.32; CHLOROMALERED-RXN)
   enzyme: 2-chloromaleylacetate reductase [Pseudomonas sp. P51], encoded by tcbF (P27101)
   enzyme: 2-chloromaleylacetate reductase [Sphingobium japonicum], encoded by linF (SJA_C2-04820)
   enzyme: 2-chloromaleylacetate reductase [Sphingobium chlorophenolicum], encoded by pcpE (Q8KN40)
   enzyme: 2-chloromaleylacetate reductase [Ralstonia eutropha], encoded by tcpD (Q471H8)
   enzyme: 2-chloromaleylacetate reductase, encoded by clcE
   enzyme: chloromaleylacetate reductase [Pseudomonas knackmussii], encoded by clcE (O30847)
   enzyme: 2-chloromaleylacetate reductase [Rhodococcus opacus], encoded by macA (O84992)
   enzyme: chloromaleylacetate reductase [Ralstonia eutropha], encoded by tfdFI (Reut_D6463)
8. 5-chloro-3-oxoadipate => 2-maleylacetate + chloride + H+ (RXN-18362; spontaneous)
9. 2-maleylacetate + NAD(P)H + H+ => 3-oxoadipate + NAD(P)+ (EC 1.3.1.32; MALEYLACETATE-REDUCTASE-RXN)
   enzyme: maleylacetate reductase, encoded by pnpE (C1I208)
   enzyme: maleylacetate reductase [Burkholderia phenoliruptrix], encoded by tftE (Q45072)
   enzyme: 2-maleylacetate reductase [Ralstonia eutropha], encoded by tcpD (Q471H8)
   enzyme: maleylacetate reductase [Sphingobium japonicum], encoded by linF (SJA_C2-04820)
   enzyme: 2-maleylacetate reductase, encoded by clcE
   enzyme: maleylacetate reductase [Pseudomonas knackmussii], encoded by clcE (O30847)
   enzyme: maleylacetate reductase [Ralstonia eutropha], encoded by tfdFI (Reut_D6463)
   enzyme: maleylacetate reductase [Corynebacterium glutamicum], encoded by Cgl1159 (Q8NR93), Cgl3057 (Q8NL91)
   enzyme: maleylacetate reductase [Rhizobium sp. MTP-10005], encoded by graC (A1IIX4)
   enzyme: maleylacetate reductase [Rhodococcus jostii], encoded by tsdD (Q0SFL7)
   enzyme: maleylacetate reductase [Rhodococcus opacus], encoded by macA (O84992)
   enzyme: 2-maleylacetate reductase [Pseudomonas sp. P51], encoded by tcbF (P27101)
   enzyme: maleylacetate reductase [Sphingobium chlorophenolicum], encoded by pcpE (Q8KN40)
   enzyme: 2-maleylacetate reductase [Hydrogenophaga intermedia], encoded by MAR

Genes (22): tecA2, tecA1, tecA3, tecA4, tecB, tcbC, tcbD, tcbE, tcbF, linF, pcpE, tcpD, clcE, macA, tfdFI, pnpE, tftE, Cgl1159, graC, tsdD, Cgl3057, MAR
